Thermodynamics of the reactions of (R)-2-methylmalate dehydratase (EC 4.2.1.35), NIST TECRDB

(R)-2-methylmalate(aq) = 2-methylmaleate(aq) + H2O(l)
  van der Werf M.J.; van den Tweel W.J.J.; Hartmans S.; Appl. Environ. Microbiol.; 59 2823 (1993). Method: HPLC. Buffer: potassium phosphate (0.025 mol dm-3).
  - K' 0.00962, T 298.15 K, pH 7, I 0.1 M, rating B